Pathway: coenzyme A biosynthesis
Organism: Ectopseudomonas mendocina (strain ymp) (Pseudomonas mendocina)

Class: Cofactor biosynthesis

Sub-pathway: CoA from (R)-pantothenate
Step 1 of 5: Type III pantothenate kinase, gene coaX (Pmen_3925), UniProt A4XZA6, EC 2.7.1.33
  (R)-pantothenate + ATP = (R)-4'-phosphopantothenate + ADP + H(+) [RHEA:16373]
  Cofactors: NH4(+), K(+)
  Location: Cytoplasm
  Evidence for the pathway: by sequence model
Step 4 of 5: Phosphopantetheine adenylyltransferase, gene coaD (Pmen_4191), UniProt A4Y022, EC 2.7.7.3
  (R)-4'-phosphopantetheine + ATP + H(+) = 3'-dephospho-CoA + diphosphate [RHEA:19801]
  Cofactors: Mg(2+)
  Location: Cytoplasm
  Evidence for the pathway: by sequence model
